Washc1 (MGI:MGI:1916017)
GO-CAM causal activity model. Organism: Mus musculus.

Annotated activities:
- Washc1 has low-density lipoprotein particle receptor binding [PMID 26965651]
- Washc1 acts causally upstream of or within Arp2/3 complex-mediated actin nucleation [PMID 23452853]
- Washc1 acts causally upstream of or within endocytic recycling (input Ldlr) [PMID 26965651]
- Washc1 acts causally upstream of or within positive regulation of protein localization to cell surface [PMID 26965651]
- Washc1 acts causally upstream of or within regulation of actin filament polymerization [PMID 26965651]
- Washc1 acts causally upstream of or within positive regulation of cholesterol import [PMID 26965651]
- Washc1 acts causally upstream of or within low-density lipoprotein particle clearance [PMID 26965651]
- Washc1 acts causally upstream of or within endosome organization [PMID 26965651]
Other statements:
- Washc1 (located in early endosome) [PMID 27390154]
- Washc1 (located in endosome) [PMID 26965651]
- Washc1 (located in late endosome) [PMID 27390154]
- Washc1 (part of WASH complex) [PMID 27390154]